Candidate Homo sapiens genes, from OCR of the figure and alias matching: MAPK1, MAPK3, FGFR1, FGFR3, FGFR2, FGFR4, FGFRL1, ARAF, RAF1, BRAF, HRAS, KRAS, NRAS

Caption: Schematic presentation of TA on skin wound healing molecular mechanism. The mechanism of TA was attributed to activating Erk 1/2 pathway. TA stimulated the growth factors such as bFGF secreted and then bFGF activated Erk 1/2 pathway to make proliferation, differentiation, and growth.
Paper: Tannic Acid Accelerates Cutaneous Wound Healing in Rats Via Activation of the ERK 1/2 Signaling Pathways. Yaqin Chen, et al. Adv Wound Care (New Rochelle). 2019 Jul 1;8(7):341-354. PMC6855284, F11
Pathway figure: Tannic Acid Accelerates Cutaneous Wound Healing in Rats Via Activation of the ERK 1/2 Signaling Pathways
